ZNF396 (zinc finger protein 396)
Homo sapiens, CollecTRI2

Regulator class: DNA-binding transcription factor
Content: signed links from curated resources and from text mining of abstracts (ExTRI2); counts in brackets are statements of an increase or a decrease

Repressed targets (3):
- HES1 (hes family bHLH transcription factor 1): ExTRI2 (0 up, 2 down); PMID 24445935
- IVL (involucrin): ExTRI2; PMID 24445935
- NOTCH2 (notch receptor 2): ExTRI2; PMID 24445935
